Automatic matches of the figure's words to Drosophila melanogaster gene names (unchecked): fz, pk, dsh, dgo, Cdc42

Caption: The core PCP module in Drosophila. Simplified schematic representation of the main components of the core PCP pathway in Drosophila as well as their relationships. The core PCP factors have been represented inside an outlined box.
Paper: Planar Cell Polarity Signaling in Collective Cell Movements During Morphogenesis and Disease. Verónica Muñoz-Soriano, et al. Curr Genomics. 2012 Dec;13(8):609-622. PMC3492801, F1
Pathway figure: Core PCP module in Drosophila
